Ortholog: autophagy-related protein 29
KEGG ortholog K21143
Symbol: ATG29

Pathways:
- Autophagy - yeast (map04138)

Functional classification:
- KEGG Orthology (KO) > Brite Hierarchies > Protein families: genetic information processing > Membrane trafficking
- Membrane trafficking > Autophagy > Autophagosome formation proteins > Atg1 complex

Genes in model organisms:
- Saccharomyces cerevisiae (budding yeast): ATG29

References:
- Kawamata T et al. Characterization of a novel autophagy-specific gene, ATG29. Biochem Biophys Res Commun 338:1884-9 (2005) doi:10.1016/j.bbrc.2005.10.163
- Kabeya Y et al. Characterization of the Atg17-Atg29-Atg31 complex specifically required for starvation-induced autophagy in Saccharomyces cerevisiae. Biochem Biophys Res Commun 389:612-5 (2009) doi:10.1016/j.bbrc.2009.09.034
